Reaction: H(+) + O2 + N-hydroxy-L-dihomomethionine + NADPH = NADP(+) + N,N-dihydroxy-L-dihomomethionine + H2O
Mass and charge balanced.
Compounds:
- H(+) (MNXM1; mnx:PROTON), H, charge 1, SMILES [H+]
- O2 (MNXM735438; chebi:15379), O2, charge 0, SMILES O=O
- N-hydroxy-L-dihomomethionine (MNXM736763; chebi:134664), C7H14NO3S, charge -1, SMILES CSCCCC[C@H](NO)C(=O)[O-]
- NADPH (MNXM738702; chebi:57783), C21H26N7O17P3, charge -4, SMILES NC(=O)C1=CN([C@@H]2O[C@H](COP(=O)([O-])OP(=O)([O-])OC[C@H]3O[C@@H](N4C=NC5=C4N=CN=C5N)[C@H](OP(=O)([O-])[O-])[C@@H]3O)[C@@H](O)[C@H]2O)C=CC1
- NADP(+) (MNXM5; chebi:58349), C21H25N7O17P3, charge -3, SMILES NC(=O)C1=CC=C[N+]([C@@H]2O[C@H](COP(=O)([O-])OP(=O)([O-])OC[C@H]3O[C@@H](N4C=NC5=C4N=CN=C5N)[C@H](OP(=O)([O-])[O-])[C@@H]3O)[C@@H](O)[C@H]2O)=C1
- N,N-dihydroxy-L-dihomomethionine (MNXM736676; chebi:134665), C7H14NO4S, charge -1, SMILES CSCCCC[C@@H](C(=O)[O-])N(O)O
- H2O (WATER; mnx:WATER), H2O, charge 0, SMILES [H]O[H]

The same reaction in each source database:
- ModelSEED: NADPH + O2 + H+ + N-hydroxydihomomethionine = H2O + NADP + N,N-dihydroxydihomomethionine

Names: RXN-13019.c
EC numbers: 1.14.13.-
Source identifiers: ModelSEED rxn23320
MetaNetX MNXR176560
